Reaction: H2O + S-1,5-Cyclohexadiene-1-carboxylate coenzymeA <-> 6-Hydroxycyclohex-1-enecarbonyl-CoA (SABIO-RK)
Pathways: Benzoate degradation; Degradation of aromatic compounds; Metabolic pathways; Microbial metabolism in diverse environments
KEGG Reaction: R05597